SERF1B (Homo sapiens): relations recorded in Comparative Toxicogenomics Database
This database curates links between chemicals and genes. Its gene-to-gene pairs are inferred by rule, often only because both genes are linked to the same chemical, so the cited papers may not show a direct effect.

SERF1B is affected by (+)-catechin [PMID 24763279]; CGP 52608 [PMID 28238834]; aflatoxin B1 [PMID 22100608, 27153756]; aristolochic acid A [PMID 33212167]; benzo[a]pyrene [PMID 32234424]; chloropicrin [PMID 26352163]; disodium selenite [PMID 18175754]; valproic acid [PMID 29154799].
SERF1B is in a complex with RORA.